Organism: Escherichia coli K-12 MG1655
Source: RegulonDB 14.5
Location: 2943337-2944985, forward strand
Promoter sequences: the transcription start is the capital letter

Genes in order:
1. csdA (b2810): cysteine sulfinate desulfinase
2. csdE (b2811): sulfur acceptor protein CsdE

Transcription units:
- csdA, csdE. Weak evidence.

Operon: csdAE
